Pathway figure: Characterization of NRPS and PKS genes involved in the biosynthesis of SMs in Alternaria dauci including the phytotoxic polyketide aldaulactone
Paper: Characterization of NRPS and PKS genes involved in the biosynthesis of SMs in Alternaria dauci including the phytotoxic polyketide aldaulactone. Julia Courtial, et al. Sci Rep. 2022;12:8155. PMC9114375, F9

Caption: Proposed biosynthetic pathway of aldaulactone in A. dauci. The HR-PKS (AdPKS7) produces a reduced triketide. This triketide becomes the starter unit of the NR-PKS (AdPKS8). AdPKS8 catalyzes the addition of four more malonyle-CoA units. The AdPKS8 PT domain catalyzes a C3–C8 aldol condensation. AdPKS8 TE domain then catalyzes the macrolactone cyclisation. Afterward, the cluster 8 oxidase catalyzes the addition of an alcohol function on C6 of the benzene diol. Finally, the methylation of the C6 alcohol function is catalyzed by the cluster 8 methyl transferase.
